Salvianolic acid B targets mortalin and inhibits the migration and invasion of hepatocellular carcinoma via the RECK/STAT3 pathway
Salvianolic acid B targets mortalin and inhibits the migration and invasion of hepatocellular carcinoma via the RECK/STAT3 pathway. Mengying Teng, et al. Cancer Cell Int. 2021;21:654. PMC8650508, F6

The signaling pathway was elucidated in hepatocellular carcinoma cells after Sal B treatment. Sal B can specifically bind to mortalin, and increased the degradation of mortalin proteasomes through ubiquitination. The down-regulation of mortalin can lead to the up-regulation of RECK protein. Then its downstream p-STAT3 and Ac-STAT3 were inhibited to enter the nucleus, resulting in a decrease of the invasive and migratory abilities of hepatocellular carcinoma cells

Text mining of the figure suggests these Homo sapiens genes: RECK, STAT3, MMP9, MMP2, CDH2, CDH1
